Organism: Mus musculus

Ligands in cell-cell communication lists:
- F6VBV0: listed by OmniPath ligrecextra; PMID 32196115

Receptor: Q3TYJ1